Activation of canonical mTORC1 following glycosylation of RPTOR by OGT in response to glucose sufficiency (Human)
Organism: Homo sapiens
Type: Gene Ontology causal activity model
Gene products: EIF4E, EIF4EBP1, MTOR, OGT, RHEB, RPS6, RPS6KB1, RPS6KB2, RPTOR, RRAGA, RRAGC

Activities in causal order:
1. GTP binding, enabled by RRAGA [direct assay: PMID 31601708, PMID 31601764]
   occurs in: lysosomal membrane [PMID 31601764]
   part of: positive regulation of TORC1 signaling (part of cellular response to nutrient levels) [PMID 31601708, PMID 31601764]
   directly positively regulates (+) step 6 (RRAGA protein-membrane adaptor activity) [direct assay: PMID 31601708, PMID 31601764]; step 5 (RRAGC protein-membrane adaptor activity) [direct assay: PMID 31601708, PMID 31601764]
2. GDP binding, enabled by RRAGC [direct assay: PMID 31601708, PMID 31601764]
   occurs in: lysosomal membrane [PMID 31601708]
   part of: positive regulation of TORC1 signaling (part of cellular response to nutrient levels) [PMID 31601708]
   directly positively regulates (+) step 6 (RRAGA protein-membrane adaptor activity) [direct assay: PMID 31601708, PMID 31601764]; step 5 (RRAGC protein-membrane adaptor activity) [direct assay: PMID 31601708, PMID 31601764]
3. protein O-acetylglucosaminyltransferase activity, enabled by OGT [direct assay: PMID 37541260]
   input: RPTOR [PMID 37541260]
   occurs in: cytosol [PMID 21285374]
   part of: cellular response to glucose stimulus (part of positive regulation of TORC1 signaling) [PMID 37541260]
   directly positively regulates (+) step 4 (RPTOR protein-macromolecule adaptor activity) [direct assay: PMID 37541260]
4. protein-macromolecule adaptor activity, enabled by RPTOR [direct assay: PMID 37541260]
   input: RRAGA [PMID 37541260]; RRAGC [PMID 37541260]
   occurs in: lysosomal membrane [PMID 31601764]
   part of: TORC1 signaling (part of cellular response to nutrient levels) [PMID 12150926]
   directly positively regulates (+) step 6 (RRAGA protein-membrane adaptor activity) [direct assay: PMID 37541260]; step 5 (RRAGC protein-membrane adaptor activity) [direct assay: PMID 37541260]
5. protein-membrane adaptor activity, enabled by RRAGC [direct assay: PMID 31601708]
   input: TORC1 complex [PMID 31601708]
   occurs in: lysosomal membrane [PMID 31601708]
   part of: protein localization to lysosome (part of positive regulation of TORC1 signaling (part of cellular response to nutrient levels)) [PMID 31601708]
   directly positively regulates (+) step 7 (RHEB protein serine/threonine kinase activator activity) [direct assay: PMID 31601708]
6. protein-membrane adaptor activity, enabled by RRAGA [direct assay: PMID 31601708]
   input: TORC1 complex [PMID 31601708]
   occurs in: lysosomal membrane [PMID 31601708]
   part of: protein localization to lysosome (part of positive regulation of TORC1 signaling (part of cellular response to nutrient levels)) [PMID 31601708]
   directly positively regulates (+) step 7 (RHEB protein serine/threonine kinase activator activity) [direct assay: PMID 31601708]
7. protein serine/threonine kinase activator activity, enabled by RHEB [direct assay: PMID 15854902, PMID 29236692]
   input: MTOR [PMID 15854902, PMID 29236692]
   occurs in: lysosomal membrane [PMID 24529379]
   part of: positive regulation of TORC1 signaling (part of cellular response to nutrient levels) [PMID 29236692]
   directly positively regulates (+) step 12 (MTOR protein serine/threonine kinase activity) [direct assay: PMID 15854902, PMID 29236692]; step 8 (MTOR protein serine/threonine kinase activity) [direct assay: PMID 15854902, PMID 29236692]
8. protein serine/threonine kinase activity, enabled by MTOR [direct assay: PMID 12087098, PMID 29750193]
   input: RPS6KB2 [PMID 12087098, PMID 29750193]; RPS6KB1 [PMID 29750193]
   occurs in: lysosomal membrane [PMID 30956113]
   part of: TORC1 signaling (part of cellular response to nutrient levels) [PMID 12087098]
   directly positively regulates (+) step 10 (RPS6KB2 protein serine/threonine kinase activity) [direct assay: PMID 12087098, PMID 29750193]; step 9 (RPS6KB1 protein serine/threonine kinase activity) [direct assay: PMID 12087098, PMID 29750193]
9. protein serine/threonine kinase activity, enabled by RPS6KB1 [direct assay: PMID 1922062]
   input: RPS6 [PMID 1922062]
   part of: positive regulation of translational initiation [PMID 1922062]
   directly positively regulates (+) step 11 (RPS6 structural constituent of ribosome) [direct assay: PMID 1922062]
10. protein serine/threonine kinase activity, enabled by RPS6KB2 [direct assay: PMID 29750193]
   input: RPS6 [PMID 29750193]
   part of: positive regulation of translational initiation [PMID 29750193]
   directly positively regulates (+) step 11 (RPS6 structural constituent of ribosome) [direct assay: PMID 29750193]
11. structural constituent of ribosome, enabled by RPS6 [direct assay: PMID 34314702, PMID 8706699]
   occurs in: cytosolic ribosome [PMID 8706699]
   part of: cytoplasmic translation [PMID 34314702, PMID 8706699]
12. protein serine/threonine kinase activity, enabled by MTOR [direct assay: PMID 29750193]
   input: EIF4EBP1 [PMID 29750193]
   occurs in: lysosomal membrane [PMID 30956113]
   part of: positive regulation of translational initiation (part of TORC1 signaling (part of cellular response to nutrient levels)) [PMID 29750193]
   directly negatively regulates (-) step 13 (EIF4EBP1 translation repressor activity) [direct assay: PMID 29750193]
13. translation repressor activity, enabled by EIF4EBP1 [direct assay: PMID 22578813]
   input: EIF4E [PMID 22578813]
   part of: negative regulation of translational initiation [PMID 22578813]